Compound: Gonadotropin-releasing hormone II
KEGG compound C16084
Also called: Gonadoliberin-II; GnRH-II

Properties
Sequence: Glp His Ser His Gly Trp Tyr Pro Gly-NH2
Type: Peptide
Organism: Homo sapiens

Classification
Compounds with biological roles > Hormones and transmitters > Peptide hormones > Gonadotropin-releasing hormone
Bioactive peptides > Hypothalamic hormones > Gonadotropin-releasing hormone
Animal drugs in Japan > 94  Agents for breeding > 941  Hormone preparations (except posterior-pituitary hormone and preparations) > 9419  Other hormone preparations

Cross-references
PubChem: 47205394
ChEBI: 80298
NIKKAJI: J2.797.650F
